HTATIP2 (Homo sapiens): relations recorded in Comparative Toxicogenomics Database
Gene-to-gene relations here were derived automatically, often by joining two papers through a shared chemical. They need not mean that one gene acts on the other.

HTATIP2 changes the state of CASP3 [PMID 16799960]; PTK2 [PMID 16799960].
HTATIP2 controls production of NADP [PMID 16799960].
HTATIP2 has its expression controlled by NOG [PMID 27188386].
HTATIP2 has its state changed by AQP7 [PMID 11972053, 32406909]; AQP9 [PMID 11972053, 19341753, 32406909]; AS3MT [PMID 28537708, 32406909]; CTSL [PMID 23968587, 32406909]; GSTO1 [PMID 16930657, 32406909]; PNP [PMID 12928150, 19248796, 32406909]; SLCO1B1 [PMID 16479312, 32406909].
HTATIP2 is affected by (-)-epigallocatechin 3-gallate [PMID 16084531, 22079256]; 1,4-phenylenediamine [PMID 16314067]; 2,2',4,4'-Tetrabromodiphenyl ether [PMID 31675489]; 2,3,7,8-tetrachlorodibenzodioxine [PMID 11007951]; 2,4,6-tribromophenol [PMID 31675489]; 2,4-dibromophenyl 2,4,6-tribromophenyl ether [PMID 31675489]; 2-palmitoylglycerol [PMID 37199045]; 3,3',5,5'-tetrabromobisphenol A [PMID 31675489]; 5-fluorouracil [PMID 16391804]; Arsenic Trioxide [PMID 15761015, 22521957, 26705709]; Bisphenol B [PMID 34186270]; CGP 52608 [PMID 28238834]; Gold [PMID 29705079]; N-acetyl-L-cysteine [PMID 16084531]; S-(1,2-dichlorovinyl)-L-cysteine [PMID 33725128]; acrylamide [PMID 32763439]; all-trans-retinoic acid [PMID 33167477]; antimonite [PMID 32076005]; aristolochic acid A [PMID 33212167]; arsenite(3-) [PMID 32076005, 32406909]; benzo[a]pyrene [PMID 19770486, 21715664, 22316170, 26001963, 27901495, 32417428]; bisphenol A [PMID 31675489]; bisphenol F [PMID 34186270]; cadmium dichloride [PMID 25596134]; chloroacetaldehyde [PMID 25596134].
HTATIP2 is affected by cidofovir anhydrous [PMID 25596134]; cinnamaldehyde [PMID 19524605]; cobalt dichloride [PMID 19376846]; copper(II) sulfate [PMID 19549813]; cycloheximide [PMID 11007951]; cyclosporin A [PMID 25596134]; decabromodiphenyl ether [PMID 24834073, 31675489]; dioxygen [PMID 25596134]; dorsomorphin [PMID 27188386]; entinostat [PMID 26272509, 27188386]; formaldehyde [PMID 20655997]; hydrogen peroxide [PMID 20044591]; irinotecan [PMID 16391804]; ivermectin [PMID 32959892]; lipopolysaccharide [PMID 35953652]; malathion [PMID 32069766]; mercury dibromide [PMID 26272509, 27188386]; methylmercury chloride [PMID 23179753, 23458150, 26272509, 27188386, 28001369]; myclobutanil [PMID 25461557]; nickel sulfate [PMID 16314067]; p-chloromercuribenzoic acid [PMID 26272509, 27188386]; phenobarbital [PMID 35881160]; phenylmercury acetate [PMID 26272509, 27188386]; potassium chromate [PMID 22079256]; propofol [PMID 35953652].
HTATIP2 is affected by sevoflurane [PMID 35953652]; silicon dioxide [PMID 25351596, 25895662]; sodium arsenite [PMID 25270620, 25493608, 28589171, 29361514]; sodium tungstate [PMID 26164860]; sunitinib [PMID 31533062]; tert-butyl hydroperoxide [PMID 15336504]; testosterone [PMID 33359661]; testosterone enanthate [PMID 17440010]; trichostatin A [PMID 24935251]; triclosan [PMID 30510588]; valproic acid [PMID 15901671, 17963808, 23179753, 24535564, 25064622, 25979313 and 2 more].
HTATIP2 is in a complex with G3BP1; RORA.